# histone arginine demethylase JMJD6
KEGG ortholog K11323
Symbol: JMJD6
EC: 1.14.11.-

[Functional classification]
KEGG Orthology (KO) > Brite Hierarchies > Protein families: genetic information processing > Chromosome and associated proteins
Chromosome and associated proteins > Eukaryotic type > Histone modification proteins > Histone demethylases

[Genes in model organisms]
Homo sapiens (human): JMJD6
Mus musculus (house mouse): Jmjd6
Drosophila melanogaster (fruit fly): JMJD6
Caenorhabditis elegans (nematode): psr-1
Rattus norvegicus (rat): Jmjd6
Danio rerio (zebrafish): jmjd6

[References]
Chang B et al. JMJD6 is a histone arginine demethylase. Science 318:444-7 (2007) doi:10.1126/science.1145801
